Reaction: palmitate:holo-[(hydroxy)phthioceranic acid synthase] ligase
KEGG reaction R12395

[Equation]
ATP + Octadecanoic acid + Peptidyl-carrier protein <=> AMP + Diphosphate + Stearoyl-[(hydroxy)phthioceranic acid synthase]

[Compounds]
- ATP (C00002, C10H16N5O13P3)
- Diphosphate (C00013, H4P2O7)
- AMP (C00020, C10H14N5O7P)
- Octadecanoic acid (C01530, C18H36O2)
- Peptidyl-carrier protein (C21097, HSR)
- Stearoyl-[(hydroxy)phthioceranic acid synthase] (C22134, C34H63N4O10PSR2)

[Enzymes]
- long-chain fatty acid adenylase/transferase FadD23 (EC 6.2.1.57)

[Comment]
- two-step reaction (see R12393+R12394)

[Cross-references]
- RHEA: 59171
